Ortholog: C-X-C chemokine receptor type 5
KEGG ortholog K04190
Symbol: CXCR5, BLR1, CD185

## Pathways
- Cytokine-cytokine receptor interaction (map04060)
- Viral protein interaction with cytokine and cytokine receptor (map04061)
- Chemokine signaling pathway (map04062)

## Functional classification
- KEGG Orthology (KO) > Brite Hierarchies > Protein families: signaling and cellular processes > G protein-coupled receptors
- KEGG Orthology (KO) > Brite Hierarchies > Protein families: signaling and cellular processes > Cytokine receptors
- KEGG Orthology (KO) > Brite Hierarchies > Protein families: signaling and cellular processes > CD molecules
- G protein-coupled receptors > Rhodopsin family > Chemokine > CXC Chemokine
- Cytokine receptors > Chemokine receptors > CXC Chemokine
- CD molecules > Proteins

## Genes in model organisms
- Homo sapiens (human): CXCR5
- Mus musculus (house mouse): Cxcr5
- Rattus norvegicus (rat): Cxcr5
- Danio rerio (zebrafish): cxcr5

## Cross-references
- GO: 0016494

## References
- Dobner T et al. Differentiation-specific expression of a novel G protein-coupled receptor from Burkitt's lymphoma. Eur J Immunol 22:2795-9 (1992) PMID:1425907
